Possible Homo sapiens genes, matched automatically to the figure's text: ATG5, ATG13, ULK1, SRC, IGF1, RHEB, TSC2, TSC1, EGF

Caption: mTOR and ERK signaling in adhesion and autophagy mTOR is a master autophagic regulator, activity of which is activated under nutrient-rich conditions. When energetic demands are sufficient, active mTOR associates with the mTORC1 complex to suppress autophagy by phosphorylating Atg13 and Ulk1 to reduce Atg13/Ulk1 association, which blocks the autophagosome initiation complex. Starvation inactivates mTORC1, preventing phosphorylation of Atg13 and Ulk1 and allowing for their association and initiation of autophagosome formation. mTOR also associates with the mTORC2 complex, which can upregulate chaperone-mediated autophagy. Active mTORC2 phosphorylates the actin cytoskeleton to aid in polymerization and rearrangement, which facilitates neuronal potentiation. Additionally, mTOR activity intersects with adhesion. IGF-1 is an upstream activator of mTOR signaling that activates adhesion through integrins and AKT signaling. In various cell types, inhibition of both mTORC1 and mTORC2 reduces adhesion, perhaps in part through the role mTORC2 plays in stabilization of the actin cytoskeleton. Additionally, integrin-targeting antibodies activate AMPK signaling that leads to mTORC1 inhibition and mTORC2 activation. ERK signaling, which can be initiated by extracellular signals such as Epidermal Growth Factor (EGF), intersects with the mTOR pathway by inhibiting TSC1/2, an upstream inhibitor of mTORC1. FAK phosphorylation inhibits ERK, disinhibiting TSC1/2, which reduces mTORC1 activity to increase autophagic activity. These signaling pathways aid in functions related to action potential, actin rearrangement, and angiogenesis within the brain. Solid arrows are indicative of a direct interaction, dashed arrows an indirect interaction.
Paper: Cooperation of cell adhesion and autophagy in the brain: Functional roles in development and neurodegenerative disease. Sarah J. Hernandez, et al. Matrix Biol Plus. 2021 Dec;12:100089. PMC8579148, F4
Pathway figure: Cooperation of cell adhesion and autophagy in the brain: Functional roles in development and neurodegenerative disease
